MNXR184684: reaction in the MetaNetX namespace

Reaction: (9Z,12Z,15Z,18Z,21Z)-tetracosapentaenoyl-CoA + 2 FERROCYTOCHROME-B5 + O2 = (6Z,9Z,12Z,15Z,18Z,21Z)-tetracosahexaenoyl-CoA + 2 FERRICYTOCHROME-B5 + 2 H2O
Not balanced or not checked.
Compounds:
- (9Z,12Z,15Z,18Z,21Z)-tetracosapentaenoyl-CoA (MNXM1104016; chebi:74083), C45H68N7O17P3S, charge -4, SMILES CC/C=C\C/C=C\C/C=C\C/C=C\C/C=C\CCCCCCCC(=O)SCCNC(=O)CCNC(=O)[C@H](O)C(C)(C)COP(=O)([O-])OP(=O)([O-])OC[C@H]1O[C@@H](N2C=NC3=C2N=CN=C3N)[C@H](O)[C@@H]1OP(=O)([O-])[O-]
- FERROCYTOCHROME-B5 (MNXM726613; seedM:cpd27031), C34H30FeN4O4*, charge -2, SMILES [*][Fe-2]123N4C5=CC6=C(C=C)C(C)=C(C=C7C(C)=C(CCC(=O)[O-])C(=[N+]71)[CH+]C1=C(CCC(=O)[O-])C(C)=C(C=C4C(C=C)=C5C)N12)N63
- O2 (MNXM735438; chebi:15379), O2, charge 0, SMILES O=O
- (6Z,9Z,12Z,15Z,18Z,21Z)-tetracosahexaenoyl-CoA (MNXM1104667; chebi:74086), C45H66N7O17P3S, charge -4, SMILES CC/C=C\C/C=C\C/C=C\C/C=C\C/C=C\C/C=C\CCCCC(=O)SCCNC(=O)CCNC(=O)[C@H](O)C(C)(C)COP(=O)([O-])OP(=O)([O-])OC[C@H]1O[C@@H](N2C=NC3=C2N=CN=C3N)[C@H](O)[C@@H]1OP(=O)([O-])[O-]
- FERRICYTOCHROME-B5 (MNXM726595; seedM:cpd27029), C34H30FeN4O4*, charge -1, SMILES [*][Fe-]123N4C5=CC6=C(C=C)C(C)=C(C=C7C(C)=C(CCC(=O)[O-])C(=[N+]71)[CH+]C1=C(CCC(=O)[O-])C(C)=C(C=C4C(C=C)=C5C)N12)N63
- H2O (WATER; mnx:WATER), H2O, charge 0, SMILES [H]O[H]

The same reaction in each source database:
- ModelSEED rxn42577: O2 + 2 H+ + (9Z,12Z,15Z,18Z,21Z)-Tetracosaheptaenoyl-CoA + 2 FERROCYTOCHROME-B5 = 2 H2O + (6Z,9Z,12Z,15Z,18Z,21Z)-Tetracosahexaenoyl-CoA + 2 FERRICYTOCHROME-B5
